A logical model

Compartments: extracellular; cytosol

Species
- trastuzumab [extracellular]: symbol S_3; fixed. Drug trastuzumab
- pertuzumab [extracellular]: symbol S_7; fixed. Drug pertuzumab
- HRG [extracellular]: symbol S_9; fixed
- EGF [extracellular]: symbol S_12; fixed. Epidermal growth factor UniProt ID: P01133 Gene Name: EGF Gene ID: 1950
- erlotinib [extracellular]: symbol S_15; fixed. Drug erlotinib
- ERBB1 [cytosol]: symbol S_1; initial 0; levels 0-1. Epidermal growth factor receptor
- AKT [cytosol]: symbol S_2; initial 0; levels 0-1. v-akt murine thymoma viral oncogene homolog 1 [Homo sap
- ERBB2 [cytosol]: symbol S_4; initial 0; levels 0-1. v-erb-b2 erythroblastic leukemia viral oncogene homolog 2, neuro/glioblastoma derived oncogene homolog (avian)
- PDK1 [cytosol]: symbol S_5; initial 0; levels 0-1. PDK1 = pyruvate dehydrogenase kinase, isozyme 1 UniProt ID: O15530 Gene Name: PDK1
- mTOR [cytosol]: symbol S_6; initial 0; levels 0-1. Mammalian target of rapamycin UniProt ID: P42345 Gene Name: MTOR Gene ID: 2475
- MEK1_2 [cytosol]: symbol S_8; initial 0; levels 0-1. MAP2K1 = mitogen-activated protein kinase kinase 1 UniProt ID: Q02750 Gene Name: MAP2K1 Gene ID: 5604 MAP2K2 = mitogen-activated protein kinase kinase 2
- p70S6K [cytosol]: symbol S_10; initial 0; levels 0-1. Ribosomal protein S6 kinase, 70kDa, polypeptide 1 UniProt ID: P23443
- PKCa [cytosol]: symbol S_11; initial 0; levels 0-1. Protein Kinase C, alpha UniProt ID: P17252
- ERK1_2 [cytosol]: symbol S_13; initial 0; levels 0-1. Mitogen-activated protein kinase 3 (ERK1) UniProt ID: P27361 Gene Name: MAPK1 Gene ID: 55
- ERBB3 [cytosol]: symbol S_14; initial 0; levels 0-1. v-erb-b2 erythroblastic leukemia viral oncogene homolog 3 (avian) Receptor tyrosine-protein kinase erbB-3
- PLCg [cytosol]: symbol S_16; initial 0; levels 0-1. PLCG1 = phospholipase C, gamma 1 UniProt ID: P19174

Logical rules
- ERBB1 [cytosol]: level 1 if S_1 = 1 and not (S_7 = 1 or S_15 = 1) or S_12 = 1 and not (S_7 = 1 or S_15 = 1) or S_16 = 1 and not (S_7 = 1 or S_15 = 1); otherwise 0
   inputs: erlotinib [extracellular] (inhibits), PLCg [cytosol] (activates), pertuzumab [extracellular] (inhibits), EGF [extracellular] (activates), ERBB1 [cytosol] (activates)
   ERBB1 positively regulates itself [1]. EGF positively regulates ERBB1 [1, 2, 3, 4]. PLCg activates ERBB1 [1, 7].
- AKT [cytosol]: level 1 if S_6 = 1 or S_5 = 1 or S_2 = 1 or S_14 = 1; otherwise 0
   inputs: mTOR [cytosol] (activates), PDK1 [cytosol] (activates), AKT [cytosol] (activates), ERBB3 [cytosol] (activates)
   AKT activates itself [1].  mTOR activates AKT [1, 6]. PDK1 activates AKT [1
- ERBB2 [cytosol]: level 1 if S_4 = 1 and not (S_3 = 1 or S_7 = 1 or S_15 = 1); otherwise 0
   inputs: erlotinib [extracellular] (inhibits), pertuzumab [extracellular] (inhibits), ERBB2 [cytosol] (activates), trastuzumab [extracellular] (inhibits)
   ERBB2 positively self-regulates [1]. The drug erlotinib inhibits ErbB2 [1, 2, 3].
- PDK1 [cytosol]: level 1 if S_4 = 1 or S_1 = 1 or S_5 = 1 or S_14 = 1; otherwise 0
   inputs: PDK1 [cytosol] (activates), ERBB2 [cytosol] (activates), ERBB3 [cytosol] (activates), ERBB1 [cytosol] (activates)
   PDK1 activates itself [1]. ERBB1 activates PDK1 [1, 2, 3, 4, 5]. ERBB2
- mTOR [cytosol]: level 1 if S_6 = 1 or S_2 = 1; otherwise 0
   inputs: mTOR [cytosol] (activates), AKT [cytosol] (activates)
   mTOR positively regulates itself [1]. AKT activates mtor [1, 2]
- MEK1_2 [cytosol]: level 1 if S_4 = 1 or S_14 = 1 or S_1 = 1 or S_8 = 1; otherwise 0
   inputs: ERBB2 [cytosol] (activates), MEK1_2 [cytosol] (activates), ERBB3 [cytosol] (activates), ERBB1 [cytosol] (activates)
   MEK1_2 positively regulates itself [1]. ERBB1 activates MEK1_2 [1, 2, 3, 4]. ERBB2 activates MEK1_2 [1, 3, 4]. ERBB3activates MEK1_2 [1, 3, 5].
- p70S6K [cytosol]: level 1 if S_10 = 1 or S_2 = 1 or S_6 = 1 or S_13 = 1; otherwise 0
   inputs: mTOR [cytosol] (activates), p70S6K [cytosol] (activates), AKT [cytosol] (activates), ERK1_2 [cytosol] (activates)
   p70S6K activates itself [1]. AKT activates p70S6K [1, 2]. ERK1_2 activates p70S6K [1, 3].
- PKCa [cytosol]: level 1 if S_16 = 1 or S_11 = 1; otherwise 0
   inputs: PLCg [cytosol] (activates), PKCa [cytosol] (activates)
   PKCa activates itself [1]. PLCg activates PKCa [1, 2].
- ERK1_2 [cytosol]: level 1 if S_5 = 1 or S_14 = 1 or S_8 = 1 or S_13 = 1; otherwise 0
   inputs: PDK1 [cytosol] (activates), ERK1_2 [cytosol] (activates), MEK1_2 [cytosol] (activates), ERBB3 [cytosol] (activates)
   ERK1_2 activates itself [1]. ERBB3 activates ERK1_2 [1]. MEK1_2 activates ERK1_2 [1, 2].
- ERBB3 [cytosol]: level 1 if S_14 = 1 and not (S_15 = 1 or S_7 = 1) or S_9 = 1 and not (S_15 = 1 or S_7 = 1); otherwise 0
   inputs: erlotinib [extracellular] (inhibits), pertuzumab [extracellular] (inhibits), HRG [extracellular] (activates), ERBB3 [cytosol] (activates)
   ERBB3 positvely self-regulates [1]. HRG activates ERBB3 [1, 4]. The drug er
- PLCg [cytosol]: level 1 if S_4 = 1 or S_14 = 1 or S_1 = 1 or S_16 = 1; otherwise 0
   inputs: PLCg [cytosol] (activates), ERBB2 [cytosol] (activates), ERBB3 [cytosol] (activates), ERBB1 [cytosol] (activates)
   PLCgamma activates itself [1]. ERBB1 activates PLCg [1, 2, 3]. ERBB2 activa

This is SKBR3 Breast Cell Line Short-term ErbB Network (SBML model, repository sybila/biodivine-boolean-models).

Publication: PMID 24970389

Background Despite promising progress in targeted breast cancer therapy, drug resistance remains challenging. The monoclonal antibody drugs trastuzumab and pertuzumab as well as the small molecule inhibitor erlotinib were designed to prevent ErbB-2 and ErbB-1 receptor induced deregulated protein signalling, contributing to tumour progression. The oncogenic potential of ErbB receptors unfolds in case of overexpression or mutations. Dimerisation with other receptors allows to bypass pathway blockades. Our intention is to reconstruct the ErbB network to reveal resistance mechanisms. We used longitudinal proteomic data of ErbB receptors and downstream targets in the ErbB-2 amplified breast cancer cell lines BT474, SKBR3 and HCC1954 treated with erlotinib, trastuzumab or pertuzumab, alone or combined, up to 60 minutes and 30 hours, respectively. In a Boolean modelling approach, signalling networks were reconstructed based on these data in a cell line and time course specific manner, including prior literature knowledge. Finally, we simulated network response to inhibitor combinations to detect signalling nodes reflecting growth inhibition. Results The networks pointed to cell line specific activation patterns of the MAPK and PI3K pathway. In BT474, the PI3K signal route was favoured, while in SKBR3, novel edges highlighted MAPK signalling. In HCC1954, the inferred edges stimulated both pathways. For example, we uncovered feedback loops amplifying PI3K signalling, in line with the known trastuzumab resistance of this cell line. In the perturbation simulations on the short-term networks, we analysed ERK1/2, AKT and p70S6K. The results indicated a pathway specific drug response, driven by the type of growth factor stimulus. HCC1954 revealed an edgetic type of PIK3CA-mutation, contributing to trastuzumab inefficacy. Drug impact on the AKT and ERK1/2 signalling axes is mirrored by effects on RB and RPS6, relating to phenotypic events like cell growth or proliferation. Therefore, we additionally analysed RB and RPS6 in the long-term networks. Conclusions We derived protein interaction models for three breast cancer cell lines. Changes compared to the common reference network hint towards individual characteristics and potential drug resistance mechanisms. Simulation of perturbations were consistent with the experimental data, confirming our combined reverse and forward engineering approach as valuable for drug discovery and personalised medicine.